Ortholog: CRISPR-associated endonuclease Csy4
KEGG ortholog K19130
Symbol: csy4, cas6f
EC: 3.1.-.-
